CHRM4: innate immunity interactions
Curated in InnateDB. Organism: Homo sapiens.

GPRASP1 physically associates with CHRM4 (physical association). pull down, PMID 15452121
SNX1 physically associates with CHRM4 (physical association). pull down, PMID 15452121